One subsystem of OptFlux repository model iOD907, a genome-scale metabolic model of Kluyveromyces lactis NRRL Y-1140: 1 reaction and 5 genes.

1. R07620 C3 (DolichylphosphateD-mannose<=>Dolichylphosphate+mannan), EC 2.4.1.109
   C03862_Dolichyl phosphate D-mannose_C26H47O9P(C5H8)n ⇌ C00464_Mannan + C00110_Dolichyl phosphate_C20H37O4P(C5H8)n  (cytoplasmic)
   Genes: PMT1_KLULA_KLLA0E01343g or PMT2_KLULA_KLLA0F15829g or PMT4_KLULA_KLLA0B03762g or PMT6_KLULA_KLLA0F21978g or PMT7_KLULA_KLLA0C14828g
   KEGG R07620

Genes: PMT1_KLULA_KLLA0E01343g, PMT2_KLULA_KLLA0F15829g, PMT4_KLULA_KLLA0B03762g, PMT6_KLULA_KLLA0F21978g, PMT7_KLULA_KLLA0C14828g

Subsystem: Other types of O-glycan biosynthesis